Inhibition of protein synthesis by rocaglamides
Chemistry and Biology of Rocaglamides (= Flavaglines) and Related Derivatives from Aglaia Species (Meliaceae). Sherif S. Ebada, et al. Prog Chem Org Nat Prod. ;94:1-58. PMC4157394, F12

Inhibition of protein synthesis by rocaglamides. The Ras-Raf-MEK-ERK and the PI3K-AKT-mTOR pathways play a central role in regulation of cap-dependent translation by activation of the eukaryotic translation initiation factor 4E (eIF4E). eIF4E binds to the 5′ cap structure and assembles eIF4G and eIF4A to initiate translation. Rocaglamide congeners 23 and 35 directly bind to and inhibit eIF4A function. Rocaglamides 1, 4, 7 and 50 block the MEK-REK pathway and inhibit eIF4E cap binding activity

Candidate Homo sapiens genes, from OCR of the figure and alias matching: PTEN, GRB2, TSC2, TSC1, RHEB, MTOR, EIF4E
